MNXR130499: reaction in the MetaNetX namespace

Reaction: pool (MNXM162314) = SOCS1 (MNXM163581)
Not balanced or not checked.
Compounds:
- pool (MNXM162314; sabiorkM:26534)
- SOCS1 (MNXM163581; sabiorkM:26537)

The same reaction in each source database:
- SABIO-RK 11427: pool = SOCS1
